EC 4.2.3.167: dolabella-3,7-dien-18-ol synthase

Reaction catalysed:
- (2E,6E,10E)-geranylgeranyl diphosphate + H2O = (3E,7E)-dolabella-3,7-dien-18-ol + diphosphate
Comments:
- Isolated from an ecotype of the plant Arabidopsis thaliana from Cape Verde Islands.
- The enzyme also gives (3E,7E)-dolathalia-3,7,11-triene and traces of other terpenoids. cf. EC 4.2.3.168.
Class: Lyases (EC 4.-.-.-) > Carbon-oxygen lyases (EC 4.2.-.-) > Acting on phosphates (EC 4.2.3.-)
Rhea reactions: (2E,6E,10E)-geranylgeranyl diphosphate + H2O = (3E,7E)-dolabella-3,7-dien-18-ol + diphosphate (RHEA:16345)
Cofactors recorded on its proteins: Mg(2+) (2), Mn(2+) (2)
Pathways recorded on its proteins:
- Secondary metabolite biosynthesis; terpenoid biosynthesis (2)

Swiss-Prot proteins (2 in 1 organisms):
- Arabidopsis thaliana (Mouse-ear cress): TPS20 (A0A178U9Y5), TPS06 (Q84UU9)
